Compound: Arabidiol
KEGG compound C19828
Also called: (13R,14R,17E)-Malabarica-17,21-diene-3beta,14-diol

[Properties]
* Formula: C30H52O2
* Exact mass: 444.3967
* Mol weight: 444.73

[Reactions]
* Arabidiol <=> (S)-2,3-Epoxysqualene + H2O (R09700, EC 4.2.1.124)

[Pathways]
* Sesquiterpenoid and triterpenoid biosynthesis (map00909)
* Biosynthesis of secondary metabolites (map01110)

[Cross-references]
* PubChem: 135626295
